Regulon: sutR regulon
Species: Escherichia coli str. K-12 substr. MG1655
Database: Abasy Atlas
Regulator gene: DNA-binding transcriptional dual regulator SutR

Repressed targets (4):
- cysE (b3607), serine acetyltransferase monomer: strong evidence
- tcyJ, cystine ABC transporter periplasmic binding protein: strong evidence
- fliA (b1922), RNA polymerase, sigma 28 (sigma F) factor: strong evidence
- fliZ (b1921), FliZ DNA-binding transcriptional regulator: strong evidence

Targets with both effects (1):
- sutR, DNA-binding transcriptional dual regulator SutR: strong evidence
